Curated chemical-gene interactions, Comparative Toxicogenomics Database
Organism: Homo sapiens

The compound results in decreased expression of protein:
- BCL2, CCNB1, CDK1 (PMID 33246054)

The compound results in increased cleavage of protein:
- CASP3, CASP9 (PMID 33246054)

The compound results in increased phosphorylation of protein:
- NFKB1, RPS6KB1 (PMID 33246054)

The compound results in increased expression of protein:
- TNFRSF1A, TNFSF10 (PMID 33246054)

Effects on cell and tissue processes:
- the compound results in increased apoptotic process, in Stomach, Cell Line, Tumor (PMID 33246054)
- [the compound results in increased apoptotic process] which results in increased expression of ANXA5 protein, in Stomach, Cell Line, Tumor (PMID 33246054)
- the compound affects cellular calcium ion homeostasis, in Stomach, Cell Line, Tumor, Intracellular Space (PMID 33246054)
- the compound results in decreased cellular metabolic process, in Stomach, Cell Line, Tumor (PMID 33246054)
- [the compound results in decreased cellular metabolic process] which results in decreased expression of CDK1 protein, in Stomach, Cell Line, Tumor (PMID 33246054)
- [the compound results in decreased cellular metabolic process] which results in decreased expression of PCNA protein, in Stomach, Cell Line, Tumor (PMID 33246054)
- [the compound results in decreased cellular metabolic process] which results in increased expression of TNFRSF1A protein, in Stomach, Cell Line, Tumor (PMID 33246054)
- [the compound results in decreased cellular metabolic process] which results in increased expression of TNFSF10 protein, in Stomach, Cell Line, Tumor (PMID 33246054)
- [the compound results in increased negative regulation of mitotic cell cycle] which results in increased G2/M transition of mitotic cell cycle, in Stomach, Cell Line, Tumor (PMID 33246054)
- the compound results in increased histone H3-K4 trimethylation, in Stomach, Cell Line, Tumor (PMID 33246054)
- 4-(4-((5-(4,5-dimethyl-2-nitrophenyl)-2-furanyl)methylene)-4,5-dihydro-3-methyl-5-oxo-1H-pyrazol-1-yl)benzoic acid inhibits the reaction [the compound results in increased histone H3-K4 trimethylation], in Stomach, Cell Line, Tumor (PMID 33246054)
- Acetylcysteine inhibits the reaction [the compound results in increased histone H3-K4 trimethylation], in Stomach, Cell Line, Tumor (PMID 33246054)
- pyrazolanthrone inhibits the reaction [the compound results in increased histone H3-K4 trimethylation], in Stomach, Cell Line, Tumor (PMID 33246054)
- Sirolimus inhibits the reaction [the compound results in increased histone H3-K4 trimethylation], in Stomach, Cell Line, Tumor (PMID 33246054)
- the compound results in increased negative regulation of mitotic cell cycle, in Stomach, Cell Line, Tumor (PMID 33246054)
- the compound affects reactive oxygen species metabolic process, in Stomach, Cell Line, Tumor, Intracellular Space (PMID 33246054)
- [the compound affects reactive oxygen species metabolic process] which results in increased abundance of Reactive Oxygen Species, in Stomach, Cell Line, Tumor, Intracellular Space (PMID 33246054)

Compound: 1-(4-(furo(2,3-b)quinolin-4-ylamino)phenyl)ethanone (MeSH C510259)
